Protein N(omega)-phospho-L-arginine
KEGG compound C21101
Also called: [Protein]-N(omega)-phospho-L-arginine

Properties:
- Formula: C7H14N5O5PR2

Reactions:
- ATP + Protein-L-arginine <=> ADP + Protein N(omega)-phospho-L-arginine (R11090, EC 2.7.14.1)
- Protein N(omega)-phospho-L-arginine + H2O <=> Protein-L-arginine + Orthophosphate (R11095, EC 3.9.1.2)

Cross-references:
- PubChem: 312642070
